Metabolic pathways are at the nexus of all cellular function
Sharpening Precision Medicine by a Thorough Interrogation of Metabolic Individuality. Kirk Beebe, et al. Comput Struct Biotechnol J. 2016;14:97-105. PMC4744241, F2

Metabolic pathways are at the nexus of all cellular function. Signaling through the central dogma of genes, transcripts, and proteins leads to metabolic pathway regulation. However, it is not always appreciated that metabolism also has a direct effect on posttranslational modifications, epigenetics, and consequently, on many complex biological processes (albeit, less well understood than the flow from genes to metabolic pathways).
